# paoABCD

Organism: Escherichia coli K-12 MG1655
Source: RegulonDB 14.5
Location: 297770-302573, reverse strand
Promoter sequences: the transcription start is the capital letter

Genes in order:
1. paoA (b0286): aldehyde dehydrogenase, Fe-S subunit
2. paoB (b0285): aldehyde dehydrogenase, FAD-binding Fe-S subunit
3. paoC (b0284): aldehyde dehydrogenase, molybdenum cofactor-binding subunit
4. paoD (b0283): molybdenum cofactor insertion chaperone PaoD

Transcription units:
- paoA, paoB, paoC, paoD. Weak evidence.
